# alpha-Carotene <=> Lutein
KEGG reaction R06964

Equation:
alpha-Carotene <=> Lutein

Compounds:
- alpha-Carotene (C05433, C40H56)
- Lutein (C08601, C40H56O2)

Substrate-product pairs:
- alpha-Carotene / Lutein (RC01613)

Comment:
- multi-step reaction
- see R07530 R07531
